# NorR regulon

Organism: Moritella sp. PE36
Source: RegPrecise 3
Regulator type: Transcription factor
Regulation mode: activator (repressor)
Size: 4 genes in 3 operons
Method: comparative genomics reconstruction; positions are relative to the first gene's start codon

Regulated operons:
- hmp. Sites: AGTTGTCATTTAGACACCC at -193 (score 4.9); TGTTGTTTTATTGACAACT at -174 (score 4.9); GGTTGTCATAAGCACAACG at -149 (score 5.1). Genes: hmp (PE36_10688): Flavohemoprotein (Hemoglobin-like protein) (Flavohemoglobin) (Nitric oxide dioxygenase) (EC 1.14.12.17).
- norV-norW. Sites: CACTGTCTTATCGACAGTG at -163 (score 4.9); TATAGTCATAATGACAATA at -144 (score 5.3); GGTAGTCATTATGACAGTG at -119 (score 5.3). Genes: norV (PE36_04748): Anaerobic nitric oxide reductase flavorubredoxin; norW (PE36_04743): Nitric oxide reductase FlRd-NAD(+) reductase (EC 1.18.1.-).
- norR. Sites: CACTGTCATAATGACTACC at -81 (score 5.3); TATTGTCATTATGACTATA at -56 (score 5.4); CACTGTCGATAAGACAGTG at -37 (score 4.9). Genes: norR (PE36_04753): anaerobic nitric oxide reductase transcription regulator, Fis family.

Biological process: Nitrosative stress response
Effector: Nitric oxide
Regulator family: Fis
Regulator locus tag: PE36_04753
Regulog: NorR - Psychromonadaceae/Aeromonadales
